EC 2.5.1.B44: DMATS1Ff (BRENDA)

Burkhardt, I.; Ye, Z.; Janevska, S.; Tudzynski, B.; Dickschat, J.S. Biochemical and mechanistic characterization of the fungal reverse N-1-dimethylallyltryptophan synthase DMATS1Ff (2019), ACS Chem. Biol., 14, 2922-2931 .
Organisms: Fusarium fujikuroi, Fusarium fujikuroi IMI58289
Natural substrates and products: dimethylallyl diphosphate + L-tryptophan -> diphosphate + 1-(2-methylbut-3-en-2-yl)-L-tryptophan [Fusarium fujikuroi, Fusarium fujikuroi IMI58289]
Substrates and products: dimethylallyl diphosphate + 5-hydroxy-L-tryptophan -> diphosphate + 5-hydroxy-1-(2-methylbut-3-en-2-yl)-L-tryptophan [Fusarium fujikuroi, Fusarium fujikuroi IMI58289]; dimethylallyl diphosphate + D-tryptophan -> diphosphate + 1-(2-methylbut-3-en-2-yl)-D-tryptophan [Fusarium fujikuroi, Fusarium fujikuroi IMI58289]; dimethylallyl diphosphate + L-tryptophan -> diphosphate + 1-(2-methylbut-3-en-2-yl)-L-tryptophan (the reaction catalyzed by the enzyme (DMATS1Ff) is nonstereospecific. No activity with isopentenyl diphosphate, farnesyl diphosphate and geranylgeranyl diphosphate) [Fusarium fujikuroi, Fusarium fujikuroi IMI58289]; dimethylallyl diphosphate + tyrosine -> diphosphate + O-(3-methylbut-2-en-1-yl)-L-tyrosine [Fusarium fujikuroi, Fusarium fujikuroi IMI58289]; geranyl diphosphate + L-tryptophan -> diphosphate + 1-(3,7-dimethylocta-1,6-dien-3-yl)-L-tryptophan [Fusarium fujikuroi]
Metals and ions: Ca2+ (no dependency on divalent metal cations, but addition of Mg2+ and Ca2+ leads to slightly enhanced reaction rates) [Fusarium fujikuroi]; Mg2+ (no dependency on divalent metal cations, but addition of Mg2+ and Ca2+ leads to slightly enhanced reaction rates) [Fusarium fujikuroi]
Inhibitors (-): 1-(2-methylbut-3-en-2-yl)-L-tryptophan [Fusarium fujikuroi]; Cu2+ [Fusarium fujikuroi]; geranyl diphosphate (strong substrate inhibition above concentrations of 0.005 mM) [Fusarium fujikuroi]; Mn2+ [Fusarium fujikuroi]; Ni2+ [Fusarium fujikuroi]; Zn2+ [Fusarium fujikuroi]
Ki: 0.278 mM for geranyl diphosphate (pH 7.5, 35°C) [Fusarium fujikuroi]
KM: 0.0005 mM for geranyl diphosphate (pH 7.5, 35°C, wild-type enzyme) [Fusarium fujikuroi]; 0.31 mM for L-tryptophan (pH 7.5, 35°C, wild-type enzyme) [Fusarium fujikuroi]; 0.34 mM for dimethylallyl diphosphate (pH 7.5, 35°C, wild-type enzyme) [Fusarium fujikuroi]; 3.4 mM for tyrosine (pH 7.5, 35°C, wild-type enzyme) [Fusarium fujikuroi]; 5.61 mM for 5-hydroxy-L-tryptophan (pH 7.5, 35°C, wild-type enzyme) [Fusarium fujikuroi]; 7.94 mM for D-tryptophan (pH 7.5, 35°C, wild-type enzyme) [Fusarium fujikuroi]
kcat: 0.00084 s-1 for geranyl diphosphate (pH 7.5, 35°C, wild-type enzyme) [Fusarium fujikuroi]; 0.0038 s-1 for D-tryptophan (pH 7.5, 35°C, wild-type enzyme) [Fusarium fujikuroi]; 0.0056 s-1 for tyrosine (pH 7.5, 35°C, wild-type enzyme) [Fusarium fujikuroi]; 0.02 s-1 for L-tryptophan (pH 7.5, 35°C, mutant enzyme K253M) [Fusarium fujikuroi]; 0.02 s-1 for dimethylallyl diphosphate (pH 7.5, 35°C, mutant enzyme K253M) [Fusarium fujikuroi]; 0.03 s-1 for L-tryptophan (pH 7.5, 35°C, mutant enzyme Y189F) [Fusarium fujikuroi]; 0.03 s-1 for dimethylallyl diphosphate (pH 7.5, 35°C, mutant enzyme Y189F) [Fusarium fujikuroi]; 0.06 s-1 for L-tryptophan (pH 7.5, 35°C, mutant enzyme Y255F) [Fusarium fujikuroi]; 0.06 s-1 for dimethylallyl diphosphate (pH 7.5, 35°C, mutant enzyme Y255F) [Fusarium fujikuroi]; 0.1 s-1 for L-tryptophan (pH 7.5, 35°C, mutant enzyme I191Y) [Fusarium fujikuroi]; 0.1 s-1 for dimethylallyl diphosphate (pH 7.5, 35°C, mutant enzyme I191Y) [Fusarium fujikuroi]; 0.1 s-1 for L-tryptophan (pH 7.5, 35°C, mutant enzyme R105K) [Fusarium fujikuroi]; 0.1 s-1 for dimethylallyl diphosphate (pH 7.5, 35°C, mutant enzyme R105K) [Fusarium fujikuroi]; 0.11 s-1 for L-tryptophan (pH 7.5, 35°C, mutant enzyme F238R) [Fusarium fujikuroi]; 0.11 s-1 for dimethylallyl diphosphate (pH 7.5, 35°C, mutant enzyme F238R) [Fusarium fujikuroi]; 0.12 s-1 for L-tryptophan (pH 7.5, 35°C, mutant enzyme R251M) [Fusarium fujikuroi]; 0.12 s-1 for dimethylallyl diphosphate (pH 7.5, 35°C, mutant enzyme R251M) [Fusarium fujikuroi]; 0.16 s-1 for L-tryptophan (pH 7.5, 35°C, mutant enzyme E109M) [Fusarium fujikuroi]; 0.16 s-1 for dimethylallyl diphosphate (pH 7.5, 35°C, mutant enzyme E109M) [Fusarium fujikuroi]; 0.16 s-1 for L-tryptophan (pH 7.5, 35°C, mutant enzyme R105M) [Fusarium fujikuroi]; 0.16 s-1 for dimethylallyl diphosphate (pH 7.5, 35°C, mutant enzyme R105M) [Fusarium fujikuroi]; 0.21 s-1 for L-tryptophan (pH 7.5, 35°C, mutant enzyme K187M) [Fusarium fujikuroi]; 0.21 s-1 for dimethylallyl diphosphate (pH 7.5, 35°C, mutant enzyme K187M) [Fusarium fujikuroi]; 0.44 s-1 for L-tryptophan (pH 7.5, 35°C, mutant enzyme R257L) [Fusarium fujikuroi]; 0.44 s-1 for dimethylallyl diphosphate (pH 7.5, 35°C, mutant enzyme R257L) [Fusarium fujikuroi]; 0.69 s-1 for dimethylallyl diphosphate (pH 7.5, 35°C, wild-type enzyme) [Fusarium fujikuroi]; 0.72 s-1 for L-tryptophan (pH 7.5, 35°C, mutant enzyme K332Q) [Fusarium fujikuroi]; 0.72 s-1 for dimethylallyl diphosphate (pH 7.5, 35°C, mutant enzyme K332Q) [Fusarium fujikuroi]; 1.27 s-1 for L-tryptophan (pH 7.5, 35°C, wild-type enzyme) [Fusarium fujikuroi]; 1.49 s-1 for L-tryptophan (pH 7.5, 35°C, mutant enzyme S400Y) [Fusarium fujikuroi]; 1.49 s-1 for dimethylallyl diphosphate (pH 7.5, 35°C, mutant enzyme S400Y) [Fusarium fujikuroi]; 2.26 s-1 for 5-hydroxy-L-tryptophan (pH 7.5, 35°C, wild-type enzyme) [Fusarium fujikuroi]; 2.87 s-1 for L-tryptophan (pH 7.5, 35°C, mutant enzyme R251K) [Fusarium fujikuroi]; 2.87 s-1 for dimethylallyl diphosphate (pH 7.5, 35°C, mutant enzyme R251K) [Fusarium fujikuroi]
kcat/KM: 0.00048 mM-1 s-1 for D-tryptophan (pH 7.5, 35°C, wild-type enzyme) [Fusarium fujikuroi]; 0.02 mM-1 s-1 for tyrosine (pH 7.5, 35°C, wild-type enzyme) [Fusarium fujikuroi]; 0.16 mM-1 s-1 for geranyl diphosphate (pH 7.5, 35°C, wild-type enzyme) [Fusarium fujikuroi]; 0.4 mM-1 s-1 for 5-hydroxy-L-tryptophan (pH 7.5, 35°C, wild-type enzyme) [Fusarium fujikuroi]; 1.99 mM-1 s-1 for dimethylallyl diphosphate (pH 7.5, 35°C, wild-type enzyme) [Fusarium fujikuroi]; 4.07 mM-1 s-1 for L-tryptophan (pH 7.5, 35°C, wild-type enzyme) [Fusarium fujikuroi]
Variants: E109M (the variant shows less than 1% of the wild-type) [Fusarium fujikuroi]; E90A (completely inactive enzyme) [Fusarium fujikuroi]; F238R (the variant shows less than 2% residual catalytic efficiency of the wild-type) [Fusarium fujikuroi]; I191Y (the variant shows less than 2% residual catalytic efficiency of the wild-type) [Fusarium fujikuroi]; K187M (the variant shows diminished catalytic efficiency (kcat/Km) in comparison to the wild-type) [Fusarium fujikuroi]; K253M (the variant shows diminished catalytic efficiency (kcat/Km) in comparison to the wild-type) [Fusarium fujikuroi]; K332Q (the variant shows 50% catalytic efficiency of the wild-type enzyme) [Fusarium fujikuroi]; R105K (the variant exhibits 9% of the catalytic efficiency of the wild-type) [Fusarium fujikuroi]; R105M (the variant shows diminished catalytic efficiency (kcat/Km) in comparison to the wild-type) [Fusarium fujikuroi]; R251K (the variant shows 58% catalytic efficiency of the wild-type enzyme) [Fusarium fujikuroi]; R251M (the variant shows 21% catalytic efficiency of the wild-type enzyme) [Fusarium fujikuroi]; R257L (the variant shows less than 2% residual catalytic efficiency of the wild-type) [Fusarium fujikuroi]; S400Y (the variant shows 56% catalytic efficiency of the wild-type enzyme) [Fusarium fujikuroi]; Y189F (the variant shows diminished catalytic efficiency (kcat/Km) in comparison to the wild-type) [Fusarium fujikuroi]; Y255F (the variant shows diminished catalytic efficiency (kcat/Km) in comparison to the wild-type) [Fusarium fujikuroi]; Y404F (the variant shows diminished catalytic efficiency (kcat/Km) in comparison to the wild-type) [Fusarium fujikuroi]
pH optimum: 8.5 [Fusarium fujikuroi]
pH range: 6-9 (pH 6.0: about 55% of maximal activity, pH 9.0: about 90% of maximal activity) [Fusarium fujikuroi]
Temperature optimum: 35 °C [Fusarium fujikuroi]
Temperature range: 25-40 °C (25°C: about 50% of maximal activity, 40°C: about 70% of maximal activity) [Fusarium fujikuroi]
Cloning: cloned into the expression vector pYE-express. The expression construct is transformed into Escherichia coli BL21 (DE3) [Fusarium fujikuroi]
Names used: DMATS1Ff [Fusarium fujikuroi]